Organism: Erwinia amylovora ATCC 49946
Source: RegPrecise 3
Regulator type: Transcription factor
Regulation mode: repressor
Size: 2 genes in 1 operons
Method: comparative genomics reconstruction; positions are relative to the first gene's start codon

Regulated operons:
- nadA-pnuC. Site: TGTTTATCATATAAAACA at -125 (score 6.2). Genes: nadA (EAM_1187): Quinolinate synthetase (EC 4.1.99.-); pnuC (EAM_1188): Ribosyl nicotinamide transporter, PnuC-like.

Regulon: NadR regulon
Biological process: NAD biosynthesis
Effector: NAD
Regulator family: NadR
Regulator locus tag: EAM_0623
Regulog: NadR - Enterobacteriales
